Caption: Schematic representation of PRL signaling pathway after virus infection. After infecting host cells, the virus causes immune cells death and increase the expression of inflammatory factors, such as chemokines, interleukin, and interferon. Inflammatory factors stimulate the pituitary gland to increase PRL secretion. In addition, cells can increase PRL secretion by autocrine or paracrine pathways. Then PRL binds to the PRLR receptor on the cell membrane, and activates JAK/STAT, MAPK, and PI3K signaling pathways, thus regulating the individual immune response.
Paper: The Role of Chicken Prolactin, Growth Hormone and Their Receptors in the Immune System. Guodong Mo, et al. Front Microbiol. 2022;13:900041. PMC9331192, F1
Pathway figure: Chicken Prolactin, Growth Hormone and Their Receptors in the Immune System
